Curated model of A. baumannii ATCC 19606 (BioModels MODEL2406250008): Glycerolipid metabolism
Organism: Acinetobacter baumannii ATCC 19606 = CIP 70.34 = JCM 6841
9 reactions and 12 genes.

1. ATP:glycerol 3-phosphotransferase (R00847), EC 2.7.1.30
   Glycerol + ATP → sn-Glycerol 3-phosphate + ADP  (cytoplasm)
   Genes: PROKKA_01929

2. glycerol-3-phosphate acyltransferase (R218), EC 2.3.1.15
   sn-Glycerol 3-phosphate + Acetyl-CoA → 1-Acyl-sn-glycerol 3-phosphate + CoA  (cytoplasm)
   Genes: PROKKA_01551

3. acyl-CoA:1-acyl-sn-glycerol-3-phosphate 2-O-acyltransferase (R02241), EC 2.3.1.51
   CoA + Phosphatidate ⇌ Acyl-CoA + 1-Acyl-sn-glycerol 3-phosphate  (cytoplasm)
   Genes: PROKKA_02383

4. ATP:(R)-glycerate 3-phosphotransferase (R01514), EC 2.7.1.31
   D-Glycerate + ATP → 3-Phospho-D-glycerate + ADP  (cytoplasm)
   Genes: PROKKA_01959

5. D-Glyceraldehyde:NAD+ oxidoreductase (R01752), EC 1.2.1.3
   NADH + D-Glycerate + H2O ⇌ D-Glyceraldehyde + NAD+ + H+  (cytoplasm)
   Genes: PROKKA_03701 or PROKKA_02119 or PROKKA_02541 or PROKKA_00219

6. triacylglycerol lipase (R217), EC 3.1.1.3
   Triacylglycerol → 1,2-Diacyl-sn-glycerol + 0.015 Decanoic acid + 0.048 Dodecanoic acid + 0.003 Tetradecanoic acid + 0.003 Pentadecanoic acid + 0.281 Hexadecanoic acid + 0.192 (9Z)-Hexadecenoic acid + 0.017 Heptadecanoic acid + 0.016 Heptadecenoic acid + 0.008 Octadecanoic acid + 0.375 (9Z)-Octadecenoic acid + 0.041 beta-hydroxy dodecanoic acid  (cytoplasm)
   Genes: PROKKA_01485 or PROKKA_00245

7. ATP:1,2-diacylglycerol 3-phosphotransferase (R02240), EC 2.7.1.107
   1,2-Diacyl-sn-glycerol + ATP → ADP + Phosphatidate  (cytoplasm)
   Genes: PROKKA_01938

8. triacylglycerol lipase (R216), EC 3.1.1.3
   1,2-Diacyl-sn-glycerol → Acylglycerol + 0.015 Decanoic acid + 0.048 Dodecanoic acid + 0.003 Tetradecanoic acid + 0.003 Pentadecanoic acid + 0.281 Hexadecanoic acid + 0.192 (9Z)-Hexadecenoic acid + 0.017 Heptadecanoic acid + 0.016 Heptadecenoic acid + 0.008 Octadecanoic acid + 0.375 (9Z)-Octadecenoic acid + 0.041 beta-hydroxy dodecanoic acid  (cytoplasm)
   Genes: PROKKA_01485 or PROKKA_00245

9. bifunctional protein [wax ester synthase / acyl- CoA:diacylglycerol acyltransferase] (R219), EC 2.3.1.20
   Triacylglycerol + CoA → 1,2-Diacyl-sn-glycerol + 0.015 Decanoic acid + 0.048 Dodecanoic acid + 0.003 Tetradecanoic acid + 0.003 Pentadecanoic acid + 0.281 Hexadecanoic acid + 0.192 (9Z)-Hexadecenoic acid + 0.017 Heptadecanoic acid + 0.016 Heptadecenoic acid + 0.008 Octadecanoic acid + 0.375 (9Z)-Octadecenoic acid + 0.041 beta-hydroxy dodecanoic acid  (cytoplasm)
   Genes: PROKKA_01817

Genes: PROKKA_01929, PROKKA_01959, PROKKA_03701, PROKKA_02119, PROKKA_02541, PROKKA_00219, PROKKA_01938, PROKKA_02383, PROKKA_01485, PROKKA_00245, PROKKA_01551, PROKKA_01817